Fertirelin acetate (USAN)
KEGG drug D04174

[Properties]
- Formula: C55H76N16O12. C2H4O2
- Exact mass: 1212.6040
- Mol weight: 1213.34

[Efficacy]
- Gonadotropin-releasing hormone receptor agonist (veterinary)

[Targets]
- GNRHR

[Pathways of the targets]
- Neuroactive ligand-receptor interaction (ko04080)
- GnRH signaling pathway (ko04912)

[Class]
- Hormonal agent
- DG01494  Gonadotropin-releasing hormone (GnRH) receptor agonist

[Classification]
- Drug groups > Hormonal agent > DG01494  Gonadotropin-releasing hormone (GnRH) receptor agonist > DG01346  Fertirelin

[Comment]
- LHRH-release-stimulating peptide
- Hormone (gonadotropin-releasing), veterinary
- Chemical structure group: DG01346

[Cross-references]
- CAS: 106756-71-2
- PubChem: 47206120
- LigandBox: D04174
